A KEGG ortholog group

Pathways:
  Nonribosomal peptide structures (map01054)

Functional classification:
  KEGG Orthology (KO) > Brite Hierarchies > Protein families: metabolism > Polyketide biosynthesis proteins
  Polyketide biosynthesis proteins > Nonribosomal peptide synthetase (NRPS) > Iterative NRPS > Gramicidin synthetase

This ortholog is gramicidin S synthase 1.
KEGG ortholog K16096
Symbol: grsA

References:
  Turgay K et al. Four homologous domains in the primary structure of GrsB are related to domains in a superfamily of adenylate-forming enzymes. Mol Microbiol 6:529-46 (1992) PMID:1560782
  Hori K et al. Molecular cloning and nucleotide sequence of the gramicidin S synthetase 1 gene. J Biochem 106:639-45 (1989) PMID:2691508
